# alpha-N-acetyl-9-O-acetylneuraminosyl-(2->3)-beta-D-galactosyl-(1->3)-N-acetyl-beta-D-galactosaminyl-(1->4)-[N-acetyl-alpha-neuraminosyl-(2->3)]-beta-D-galactosyl-(1->4)-beta-D-glucosyl-(11')-ceramide(2-)

SwissLipids class SLM:000782038.
Parent class: Ganglioside
Formula: C54H84N4O40R2
SMILES: [C@@]1(O[C@H]2[C@H]([C@H](O[C@H]([C@@H]2O)O[C@@H]3[C@H](O[C@@H](OC[C@@H]([C@@H](*)O)NC(=O)*)[C@@H]([C@H]3O)O)CO)CO)O[C@H]4[C@@H]([C@H]([C@@H](O)[C@H](O4)CO)O[C@@H]5O[C@@H]([C@@H]([C@@H]([C@H]5O)O[C@]6(O[C@]([C@@H]([C@H](C6)O)NC(C)=O)([C@@H]([C@@H](COC(C)=O)O)O)[H])C([O-])=O)O)CO)NC(C)=O)(O[C@]([C@H](NC(=O)C)[C@H](C1)O)([C@@H]([C@H](O)CO)O)[H])C([O-])=O
ChEBI: CHEBI:142211
Subclasses: Ganglioside Ac-O-9-GD1a(d18:1(4E)); Ganglioside Ac-O-9-GD1a(d18:0); Ganglioside Ac-O-9-GD1a(t18:0); Ganglioside Ac-O-9-GD1a(d20:0); Ganglioside Ac-O-9-GD1a(d20:1(4E))